EC 3.6.4.2: dynein ATPase (BRENDA)
Reaction: ATP + H2O = ADP + phosphate
Class: Hydrolases > Acting on acid anhydrides > Acting on acid anhydrides to facilitate cellular and subcellular movement
Synonyms: AAA+ ATPase motor cytoplasmic dynein, axonemal dynein, cytoplasmic dynein heavy chain 2.1, cytoplasmic dynein heavy chain 2.2, dynein, dynein as chromosome motor, dynein ATPase, dynein complex motor, dynein I1, dynein light chain Tctex-1, dynein motor, dynein motor complex, dynein's ATPase, dynein-2, dynein-ATPase, flagellar dynein-c, Ialpha complex, Ibeta complex, km23, microtubule motor, motor protein, outer arm dynein, Tctex-1